L-arginine degradation via ADI pathway in Clostridium perfringens (strain ATCC 13124 / DSM 756 / JCM 1290 / NCIMB 6125 / NCTC 8237 / Type A)

Class: Amino-acid degradation

Sub-pathway: carbamoyl phosphate from L-arginine
Step 1 of 2: Arginine deiminase, gene arcA (CPF_0161), UniProt Q0TUR5, EC 3.5.3.6
  L-arginine + H2O = L-citrulline + NH4(+) [RHEA:19597]
  Location: Cytoplasm
Step 2 of 2: Ornithine carbamoyltransferase, catabolic, gene arcB (CPF_0162), UniProt Q0TUR4, EC 2.1.3.3
  carbamoyl phosphate + L-ornithine = L-citrulline + phosphate + H(+) [RHEA:19513]
  Location: Cytoplasm
